PDGFC
Organism: Homo sapiens
Identifier: Q9NRA1
Protein name: Platelet-derived growth factor C

Regulation collected from pathway and interaction resources:
- PDGFRA (Platelet-derived growth factor receptor alpha) acts on PDGFC [CellCall, DIP, HINT, HPMR, HPRD, IntAct, PhosphoPoint, Wang; PMID 11297552, 20534510, 10806482, 15207811, 11342471]
- Signalling regulators without a cited paper, each inhibits PDGFC: SPARC [CellChatDB-cofactors]
- EGR1 (Early growth response protein 1) induces transcription of PDGFC [ExTRI, RegNetwork, SIGNOR, TRED, TRRUST, DoRothEA confidence A; PMID 15247255, 18272536]
- AR (Androgen receptor) regulates transcription of PDGFC [HTRIdb; PMID 20610535]
- SP1 (Transcription factor Sp1) induces transcription of PDGFC [ExTRI, RegNetwork, SIGNOR, TRED, TRRUST, DoRothEA confidence A; PMID 15247255]
- hsa-miR-29a-5p targets the mRNA of PDGFC [miRTarBase; PMID 31482267]
- hsa-miR-29b targets the mRNA of PDGFC [miRTarBase; PMID 23354167]
- Small molecules without a cited paper, each acts on PDGFC: 5329102 [CancerDrugsDB]

Intercellular roles and location: cell surface ligand, extracellular, intracellular, ligand, plasma membrane, receptor, secreted, transmembrane
SignaLink pathways: Receptor tyrosine kinase